Relations of Homo sapiens RNU6-431P in Comparative Toxicogenomics Database, through Pathway Commons

RNU6-431P is affected by methylparaben [PMID 31745603].